Reaction: Methoxysuccinyl-Ala-Ala-Pro-Val + 4-nitroaniline = Methoxysuccinyl-Ala-Ala-Pro-Val-4-nitroanilide + H2O
Not balanced or not checked.

The same reaction in each source database:
- SABIO-RK: H2O + Methoxysuccinyl-Ala-Ala-Pro-Val-4-nitroanilide = 4-Nitroaniline + Methoxysuccinyl-Ala-Ala-Pro-Val

Names: leukocyte elastase; myeloblastin
EC numbers: 3.4.21.37 (leukocyte elastase); 3.4.21.76 (myeloblastin)
Source identifiers: SABIO-RK 14768
MetaNetX MNXR172594
